Relations of Homo sapiens LRRK2 in Comparative Toxicogenomics Database, through Pathway Commons
Pathway Commons computed the links between genes from records about chemicals. Many just mean that two genes share a chemical or a treatment in the cited papers.

LRRK2 changes the state of PTK2.
LRRK2 controls expression of BECN1; CTSB; LAMP2.
LRRK2 has its expression controlled by MIR599 [PMID 30720180]; NOG [PMID 27188386]; PPARA [PMID 19710929]; TNFAIP6 [PMID 35773961].
LRRK2 is affected by 3-methyladenine [PMID 25017139]; Aflatoxin B2 alpha [PMID 30157460]; CGP 52608 [PMID 28238834]; LRRK2-IN-1 [PMID 24942733]; N-acetyl-L-cysteine [PMID 34897981]; N-benzyloxycarbonyl-L-leucyl-L-leucyl-L-leucinal [PMID 24942733]; N-methyl-4-phenylpyridinium [PMID 25017139, 30720180, 35773961]; Resveratrol [PMID 23557933]; S-(1,2-dichlorovinyl)-L-cysteine [PMID 35811015]; aflatoxin B1 [PMID 27153756]; all-trans-retinoic acid [PMID 33167477]; benzo[a]pyrene [PMID 30157460]; benzo[e]pyrene [PMID 30157460]; bisphenol A [PMID 31601247]; butanal [PMID 26079696]; cadmium atom [PMID 21120746, 35301059]; cisplatin [PMID 27392435]; clozapine [PMID 34122009]; copper(II) sulfate [PMID 19549813]; dioxygen [PMID 26516004]; dorsomorphin [PMID 27188386]; doxorubicin [PMID 29803840]; ethyl methanesulfonate [PMID 23649840]; hydrogen peroxide [PMID 24942733]; lactacystin [PMID 24942733].
LRRK2 is affected by lipopolysaccharide [PMID 35811015]; maneb [PMID 34897981]; methapyrilene [PMID 30157460]; nickel atom [PMID 23195993]; paracetamol [PMID 29067470, 33387578]; paraquat [PMID 34897981]; pentanal [PMID 26079696]; perfluorooctane-1-sulfonic acid [PMID 27153767]; pirinixic acid [PMID 19710929]; sodium arsenite [PMID 24942733]; sunitinib [PMID 31533062]; titanium dioxide [PMID 34973136]; trichostatin A [PMID 24935251]; tris(2-butoxyethyl) phosphate [PMID 29024780]; valproic acid [PMID 26272509, 27188386, 29154799]; zoledronic acid [PMID 24714768].
LRRK2 is in a complex with PPP1CA; RORA; TUBG1; YWHAQ.